Organism: Clostridium butyricum 5521
Source: RegPrecise 3
Regulator type: RNA regulatory element
Size: 7 genes in 1 operons
Method: comparative genomics reconstruction; positions are relative to the first gene's start codon

Regulated operons:
Operon moeA-moeA-moaC-mobB-moaA-moaB-moaB
  Element: AATTAAATAATCTCC... at -461 (score 64.5)
  moeA (CBY_3332): Molybdopterin biosynthesis protein MoeA
  moeA (CBY_3333): Molybdopterin biosynthesis protein MoeA
  moaC (CBY_3334): Molybdenum cofactor biosynthesis protein MoaC
  mobB (CBY_3335): Molybdopterin-guanine dinucleotide biosynthesis protein MobB
  moaA (CBY_3336): Molybdenum cofactor biosynthesis protein MoaA
  moaB (CBY_3337): Molybdenum cofactor biosynthesis protein MoaB @ Molybdopterin biosynthesis Mog protein, molybdochelatase
  moaB (CBY_3338): Molybdenum cofactor biosynthesis protein MoaB @ Molybdopterin biosynthesis Mog protein, molybdochelatase (wtpC) / Molybdopterin-guanine dinucleotide biosynthesis protein MobB (moaB)

Regulon: MOCO_RNA_motif regulon
Biological process: Molybdopterin biosynthesis; Molybdenum homeostasis
Effector: Molybdenum
Regulator family: RF01055
Regulog: MOCO_RNA_motif - Clostridiaceae
